EC 6.4.1.2: acetyl-CoA carboxylase (BRENDA) (part 10 of 18)
Reaction: ATP + acetyl-CoA + HCO3- = ADP + phosphate + malonyl-CoA

IC50 (continued):
- 0.000043 mM for 1-(3-[[4-(2,3-diethyl-4-oxo-1,3,7-triazaspiro[4.5]dec-1-en-7-yl)piperidin-1-yl]carbonyl]-1-benzothiophen-2-yl)urea (pH and temperature not specified in the publication); Homo sapiens [Kamata 2012a]
- 0.000043 mM for 5-[(5-methoxy-4-oxo-3,4-dihydro-1'H-spiro[chromene-2,4'-piperidin]-1'-yl)carbonyl]-N-methyl-1H-indole-2-carboxamide (ACC1); Rattus norvegicus [Corbett 2010]
- 0.000043 mM for 5-[(5-methoxy-4-oxo-3,4-dihydro-1'H-spiro[chromene-2,4'-piperidin]-1'-yl)carbonyl]-N-methyl-1H-indole-2-carboxamide (ACC2); Homo sapiens [Corbett 2010]
- 0.000045 mM for 1,1,1-trifluoro-2-methylpropan-2-yl 4-[4-([2-[(ethylcarbamoyl)amino]thieno[2,3-b]pyridin-3-yl]carbonyl)piperazin-1-yl]piperidine-1-carboxylate hydrochloride (in 60.6 mM Tris acetate, pH 7.5, 0.00132 mM beta-mercaptoethanol, 5 mM magnesium acetate, 8 mM magnesium sulfate, 10 mM sodium citrate and 1 mg/ml bovine serum albumin, at 37°C); Homo sapiens [Chonan 2011]
- 0.000047 mM for 1-(4-[[4-(4-[[2-(1H-indol-7-yl)-6-phenylpyridin-4-yl]carbonyl]piperazin-1-yl)piperidin-1-yl]carbonyl]piperidin-1-yl)ethanone (in 250 mM phosphate buffer, at 37°C, pH not specified in the publication); Homo sapiens [Chonan 2010]
- 0.000047 mM for 1-(4-[[4-(4-[[2-(4-hydroxyphenyl)-6-phenylpyridin-4-yl]carbonyl]piperazin-1-yl)piperidin-1-yl]carbonyl]piperidin-1-yl)ethanone (in 250 mM phosphate buffer, at 37°C, pH not specified in the publication); Homo sapiens [Chonan 2010]
- 0.000047 mM for 1-[4-([4-[4-([2-[3-(hydroxymethyl)phenyl]-6-phenylpyridin-4-yl]carbonyl)piperazin-1-yl]piperidin-1-yl]carbonyl)piperidin-1-yl]ethanone (in 250 mM phosphate buffer, at 37°C, pH not specified in the publication); Homo sapiens [Chonan 2010]
- 0.000047 mM for 1-[4-([4-[4-([2-[4-(2-hydroxyethoxy)phenyl]-6-phenylpyridin-4-yl]carbonyl)piperazin-1-yl]piperidin-1-yl]carbonyl)piperidin-1-yl]ethanone (in 250 mM phosphate buffer, at 37°C, pH not specified in the publication); Homo sapiens [Chonan 2010]
- 0.000047 mM for N-(1-[4'-(4-propoxyphenoxy)biphenyl-4-yl]ethyl)propanamide (ACC1); Homo sapiens [Haque 2009]
- 0.000048 mM for 1-(3-[[4-(1',3'-dioxotetrahydro-1H,5'H-spiro[piperidine-3,2'-pyrazolo[1,2-a][1,2]diazepin]-1-yl)piperidin-1-yl]carbonyl]-1-benzothiophen-2-yl)-3-methylurea (pH and temperature not specified in the publication); Homo sapiens [Kamata 2012b]
- 0.000048 mM for 1-(4-[[4-(4-[[2-(4-fluorophenyl)-6-(1H-indol-5-yl)pyridin-4-yl]carbonyl]piperazin-1-yl)piperidin-1-yl]carbonyl]piperidin-1-yl)ethanone (in 250 mM phosphate buffer, at 37°C, pH not specified in the publication); Homo sapiens [Chonan 2010]
- 0.000048 mM for 1-[3-([4-[(5S)-3,3-dimethyl-1-oxo-2-oxa-7-azaspiro[4.5]dec-7-yl]piperidin-1-yl]carbonyl)-6-methylthieno[2,3-b]pyridin-2-yl]-3-methylurea (pH and temperature not specified in the publication); Homo sapiens [Kamata 2012a]
- 0.000048 mM for 5'-methoxy-7'-methyl-1-[(7-methyl-1H-indazol-5-yl)carbonyl]spiro[piperidine-4,2'-pyrano[3,2-c]pyridin]-4'(3'H)-one (ACC2); Homo sapiens [Corbett 2010]
- 0.000048 mM for 6,7-dimethyl-1'-[(7-methyl-1H-indazol-5-yl)carbonyl]spiro[chromene-2,4'-piperidin]-4(3H)-one (ACC2); Homo sapiens [Corbett 2010]
- 0.000049 mM for 1-(3-[[4-(3-ethyl-2,4-dioxo-1-oxa-3,7-diazaspiro[4.5]dec-7-yl)piperidin-1-yl]carbonyl]-1-benzothiophen-2-yl)urea (pH and temperature not specified in the publication); Homo sapiens [Kamata 2012a]
- 0.000049 mM for 1-(4-[[4-(4-[[2-(3-fluoro-4-methylphenyl)-6-(1H-indol-5-yl)pyridin-4-yl]carbonyl]piperazin-1-yl)piperidin-1-yl]carbonyl]piperidin-1-yl)ethanone (in 250 mM phosphate buffer, at 37°C, pH not specified in the publication); Homo sapiens [Chonan 2010]
- 0.000049 mM for 1-[3-([4-[1-(cyclopentylcarbonyl)piperidin-4-yl]piperazin-1-yl]carbonyl)-1-benzothiophen-2-yl]-3-ethylurea maleate (in 60.6 mM Tris acetate, pH 7.5, 0.00132 mM beta-mercaptoethanol, 5 mM magnesium acetate, 8 mM magnesium sulfate, 10 mM sodium citrate and 1 mg/ml bovine serum albumin, at 37°C); Homo sapiens [Chonan 2011]
- 0.00005 mM for 6-fluoro-pyridine-2-carboxylic acid [(S)-2-[(S)-2-methyl-1-((3R,4S)-4-methyl-2,5-dioxo-pyrrolidine-3-carbonyl)-propylcarbamoyl]-1-phenyl-ethyl]-amide (IC50 for the purified recombinant subunits AccA and AccD is 50 nM); Staphylococcus aureus [Freiberg 2004]
- 0.000051 mM for 1-(3-[[4-(1',3'-dioxohexahydro-1H-spiro[piperidine-3,2'-pyrazolo[1,2-a][1,2]diazocin]-1-yl)piperidin-1-yl]carbonyl]-1-benzothiophen-2-yl)-3-ethylurea (pH and temperature not specified in the publication); Homo sapiens [Kamata 2012b]
- 0.000051 mM for 1-ethyl-3-(3-[[4-(3-ethyl-1-methyl-2,4-dioxo-1,3,7-triazaspiro[4.5]dec-7-yl)piperidin-1-yl]carbonyl]-1-benzothiophen-2-yl)urea (pH and temperature not specified in the publication); Homo sapiens [Kamata 2012a]
- 0.000051 mM for 5-methoxy-1'-([2-(pyridin-4-yl)-1H-benzimidazol-5-yl]carbonyl)spiro[chromene-2,4'-piperidin]-4(3H)-one (ACC2); Homo sapiens [Corbett 2010]
- 0.000052 mM for 1-(4-([4-(4-([2,6-bis(4-hydroxyphenyl)pyridin-4-yl]carbonyl)piperazin-1-yl)piperidin-1-yl]carbonyl)piperidin-1-yl)ethanone (ACC1/2); Homo sapiens [Chonan 2009]
- 0.000052 mM for cyclopentyl 4-[4-([2-[(ethylcarbamoyl)amino]-1-benzothiophen-3-yl]carbonyl)piperazin-1-yl]piperidine-1-carboxylate (in 60.6 mM Tris acetate, pH 7.5, 0.00132 mM beta-mercaptoethanol, 5 mM magnesium acetate, 8 mM magnesium sulfate, 10 mM sodium citrate and 1 mg/ml bovine serum albumin, at 37°C); Homo sapiens [Chonan 2011]
- 0.000052 mM for tert-butyl [[trans-4-([[(2-[3-(aminomethyl)phenyl]-quinolin-4-yl)carbonyl]amino]methyl)cyclohexyl]methyl]carbamate (isoform ACC2, in 50 mM HEPES (pH 7.5), at 37°C); Homo sapiens [Bengtsson 2011]
- 0.000054 mM for 5-[4-[(4-[1-[(1-acetylpiperidin-4-yl)carbonyl]piperidin-4-yl]piperazin-1-yl)carbonyl]-6-phenylpyridin-2-yl]-1,3-dihydro-2H-indol-2-one (in 250 mM phosphate buffer, at 37°C, pH not specified in the publication); Homo sapiens [Chonan 2010]
- 0.000054 mM for N-(1-[3-[(2S)-4-(4-ethoxy-2-methylphenyl)-2-methylpiperazin-1-yl]-1,2,4-oxadiazol-5-yl]cyclobutyl)acetamide (pH and temperature not specified in the publication); Homo sapiens [Bourbeau 2013]
- 0.000055 mM for 1'-(anthracen-9-ylcarbonyl)-3-(morpholin-4-ylcarbonyl)-1,4'-bipiperidine (ACC1 and ACC2); Mus musculus [Shinde 2008]
- 0.000055 mM for 1-(4-[[4-(4-[[2-(1H-indol-5-yl)-6-phenylpyridin-4-yl]carbonyl]piperazin-1-yl)piperidin-1-yl]carbonyl]piperidin-1-yl)ethanone (in 250 mM phosphate buffer, at 37°C, pH not specified in the publication); Homo sapiens [Chonan 2010]
- 0.000055 mM for ethyl 4-[4-([2-[(ethylcarbamoyl)amino]-1-benzothiophen-3-yl]carbonyl)piperazin-1-yl]piperidine-1-carboxylate (in 60.6 mM Tris acetate, pH 7.5, 0.00132 mM beta-mercaptoethanol, 5 mM magnesium acetate, 8 mM magnesium sulfate, 10 mM sodium citrate and 1 mg/ml bovine serum albumin, at 37°C); Homo sapiens [Chonan 2011]
- 0.000057 mM for 1-(4-[[4-(4-[[2-(1H-indazol-7-yl)-6-phenylpyridin-4-yl]carbonyl]piperazin-1-yl)piperidin-1-yl]carbonyl]piperidin-1-yl)ethanone (in 250 mM phosphate buffer, at 37°C, pH not specified in the publication); Homo sapiens [Chonan 2010]
- 0.000057 mM for N-(1-methyl-3-[2-[4-(pyridin-2-yloxy)phenoxy]-1,3-thiazol-5-yl]prop-2-yn-1-yl)acetamide (isozyme ACC2); Homo sapiens [Clark 2006]
- 0.000058 mM for 1,1,1-trifluoro-2-methylpropan-2-yl 4-[4-([2-[(ethylcarbamoyl)amino]-6-methyl-1-benzothiophen-3-yl]carbonyl)-piperazin-1-yl]piperidine-1-carboxylate (in 60.6 mM Tris acetate, pH 7.5, 0.00132 mM beta-mercaptoethanol, 5 mM magnesium acetate, 8 mM magnesium sulfate, 10 mM sodium citrate and 1 mg/ml bovine serum albumin, at 37°C); Homo sapiens [Chonan 2011]
- 0.000059 mM for 1-(4-[[4-(4-[[2-(2-methyl-2,3-dihydro-1H-indol-5-yl)-6-phenylpyridin-4-yl]carbonyl]piperazin-1-yl)piperidin-1-yl]carbonyl]piperidin-1-yl)ethanone (in 250 mM phosphate buffer, at 37°C, pH not specified in the publication); Homo sapiens [Chonan 2010]
- 0.000059 mM for 7-(3,5-dimethylmorpholin-4-yl)-1'-[(2,6-diphenylpyridin-4-yl)carbonyl]spiro[chromene-2,4'-piperidin]-4(3H)-one; Mus musculus [Shinde 2008]
- 0.00006 mM for 5-methoxy-1'-([2-(pyridin-4-yl)-1H-benzimidazol-5-yl]carbonyl)spiro[chromene-2,4'-piperidin]-4(3H)-one (ACC1); Rattus norvegicus [Corbett 2010]
- 0.00006 mM for 5-methoxy-1'-([2-(pyridin-4-yl)-1H-benzimidazol-5-yl]carbonyl)spiro[chromene-2,4'-piperidin]-4(3H)-one (ACC2); Homo sapiens [Corbett 2010]
- 0.00006 mM for anthracen-9-yl(4-(1-[(2,5-dimethylfuran-3-yl)carbonyl]piperidin-4-yl)piperazin-1-yl)methanone (ACC1/2); Homo sapiens [Chonan 2009]
- 0.00006 mM for CP-640186; Homo sapiens [Tong 2006]
- 0.00006 mM for N-[(2S)-1-(4-[[6-(propan-2-yloxy)pyridin-3-yl]oxy]phenoxy)propan-2-yl]acetamide (isoform ACC2, in 50 mM Tris-acetate, at 37°C, pH not specified in the publication); Homo sapiens [Keil 2010]
- 0.00006 mM for N-[(2S)-4-[2-[4-(propan-2-yloxy)phenoxy]-1,3-thiazol-5-yl]but-3-yn-2-yl]acetamide (isoform ACC2, in 50 mM Tris-acetate, at 37°C, pH not specified in the publication); Homo sapiens [Keil 2010]
- 0.00006 mM for propan-2-yl 4-[4-([2-[(ethylcarbamoyl)amino]-6-methyl-1-benzothiophen-3-yl]carbonyl)piperazin-1-yl]piperidine-1-carboxylate (in 60.6 mM Tris acetate, pH 7.5, 0.00132 mM beta-mercaptoethanol, 5 mM magnesium acetate, 8 mM magnesium sulfate, 10 mM sodium citrate and 1 mg/ml bovine serum albumin, at 37°C); Homo sapiens [Chonan 2011]
- 0.000061 mM for 1'-[(2,6-diphenylpyridin-4-yl)carbonyl]-7-pyrrolidin-1-ylspiro[chromene-2,4'-piperidin]-4(3H)-one; Mus musculus [Shinde 2008]
- 0.000061 mM for 1-(4-[[4-(4-[[2-(3-fluoro-4-methoxyphenyl)-6-(1H-indol-5-yl)pyridin-4-yl]carbonyl]piperazin-1-yl)piperidin-1-yl]carbonyl]piperidin-1-yl)ethanone (in 250 mM phosphate buffer, at 37°C, pH not specified in the publication); Homo sapiens [Chonan 2010]
- 0.000061 mM for 5'-ethoxy-1-[(7-methyl-1H-indazol-5-yl)carbonyl]spiro[piperidine-4,2'-pyrano[3,2-c]pyridin]-4'(3'H)-one (ACC1); Rattus norvegicus [Corbett 2010]
- 0.000061 mM for N-(3-[1'-[(2,6-diphenylpyridin-4-yl)carbonyl]-4-oxo-3,4-dihydrospiro[chromene-2,4'-piperidin]-6-yl]-1-methylprop-2-yn-1-yl)acetamide; Mus musculus [Shinde 2008]
- 0.000062 mM for 1,1,1-trifluoro-2-methylpropan-2-yl 4-[4-([2-[(ethylcarbamoyl)amino]-6-fluoro-1-benzothiophen-3-yl]carbonyl)-piperazin-1-yl]piperidine-1-carboxylate (in 60.6 mM Tris acetate, pH 7.5, 0.00132 mM beta-mercaptoethanol, 5 mM magnesium acetate, 8 mM magnesium sulfate, 10 mM sodium citrate and 1 mg/ml bovine serum albumin, at 37°C); Homo sapiens [Chonan 2011]
- 0.000063 mM for 1-[3-([4-[(5S)-3,3-dimethyl-1-oxo-2-oxa-7-azaspiro[4.5]dec-7-yl]piperidin-1-yl]carbonyl)-1-benzothiophen-2-yl]-3-ethylurea (pH and temperature not specified in the publication); Homo sapiens [Kamata 2012a]
- 0.000064 mM for 1-ethyl-3-(3-[[4-(2-methyl-1-oxo-2,7-diazaspiro[4.5]dec-7-yl)piperidin-1-yl]carbonyl]-1-benzothiophen-2-yl)urea (pH and temperature not specified in the publication); Homo sapiens [Kamata 2012a]
- 0.000065 mM for 5-[(5-methoxy-4-oxo-3,4-dihydro-1'H-spiro[chromene-2,4'-piperidin]-1'-yl)carbonyl]-1H-indole-2-carboxamide (ACC1); Rattus norvegicus [Corbett 2010]
- 0.000065 mM for 5-[(5-methoxy-4-oxo-3,4-dihydro-1'H-spiro[chromene-2,4'-piperidin]-1'-yl)carbonyl]-1H-indole-2-carboxamide (ACC2); Homo sapiens [Corbett 2010]
- 0.000066 mM for anthracen-9-yl[4-(1-benzoylpiperidin-4-yl)piperazin-1-yl]methanone (ACC1/2); Homo sapiens [Chonan 2009]
- 0.000067 mM for 4,4'-(4-[(4-(1-[(1-acetylpiperidin-4-yl)carbonyl]piperidin-4-yl)piperazin-1-yl)carbonyl]pyridine-2,6-diyl)dibenzamide (ACC1/2); Homo sapiens [Chonan 2009]
- 0.000067 mM for N-(1-methyl-3-[2-[4-(tetrahydrofuran-3-ylmethoxy)phenoxy]-1,3-thiazol-5-yl]prop-2-yn-1-yl)acetamide (isozyme ACC2); Homo sapiens [Clark 2006, Clark 2007]
- 0.000068 mM for 1-(4-([4-(4-([2,6-bis(4-methoxyphenyl)pyridin-4-yl]carbonyl)piperazin-1-yl)piperidin-1-yl]carbonyl)piperidin-1-yl)ethanone (ACC1/2); Homo sapiens [Chonan 2009]
- 0.000069 mM for 1-(4-[[4-(4-[[2-(1-methyl-2,3-dihydro-1H-indol-5-yl)-6-phenylpyridin-4-yl]carbonyl]piperazin-1-yl)piperidin-1-yl]carbonyl]piperidin-1-yl)ethanone (in 250 mM phosphate buffer, at 37°C, pH not specified in the publication); Homo sapiens [Chonan 2010]
- 0.000069 mM for N-(3-[2-[2-chloro-4-(1-methylethoxy)phenoxy]-1,3-thiazol-5-yl]-1-methylprop-2-yn-1-yl)acetamide (isozyme ACC2); Homo sapiens [Clark 2007]
- 0.00007 mM for 1-[4-([4-[4-([2-[4-(3-hydroxypropyl)phenyl]-6-phenylpyridin-4-yl]carbonyl)piperazin-1-yl]piperidin-1-yl]carbonyl)piperidin-1-yl]ethanone (in 250 mM phosphate buffer, at 37°C, pH not specified in the publication); Homo sapiens [Chonan 2010]
- 0.00007 mM for anthracen-9-yl[(3R)-3-(morpholin-4-ylcarbonyl)-1,4'-bipiperidin-1'-yl]methanone (isoform ACC2, in 50 mM Tris-acetate, at 37°C, pH not specified in the publication); Homo sapiens [Keil 2010]
- 0.00007 mM for N-(1-methyl-3-[2-[4-(2-methylpropoxy)-2-nitrophenoxy]-1,3-thiazol-5-yl]prop-2-yn-1-yl)acetamide (isozyme ACC2); Homo sapiens [Clark 2007]
- 0.00007 mM for N-[3-(trans-5-[[5-(benzyloxy)pyridin-2-yl]oxy]-1,3-dioxan-2-yl)propyl]acetamide (isoform ACC2, in 50 mM Tris-acetate, at 37°C, pH not specified in the publication); Homo sapiens [Keil 2010]
- 0.000071 mM for (2S)-1-(5-ethyl-1,2,4-oxadiazol-3-yl)-2-methyl-4-(2-methyl-4-propoxyphenyl)piperazine (pH and temperature not specified in the publication); Homo sapiens [Bourbeau 2013]
- 0.000072 mM for 1-[4-([4-[4-([2-(1H-indol-5-yl)-6-[4-(trifluoromethyl)phenyl]pyridin-4-yl]carbonyl)piperazin-1-yl]piperidin-1-yl]carbonyl)piperidin-1-yl]ethanone (in 250 mM phosphate buffer, at 37°C, pH not specified in the publication); Homo sapiens [Chonan 2010]
- 0.000073 mM for 3,3'-(4-[(4-(1-[(1-acetylpiperidin-4-yl)carbonyl]piperidin-4-yl)piperazin-1-yl)carbonyl]pyridine-2,6-diyl)dibenzamide (ACC1/2); Homo sapiens [Chonan 2009]
- 0.000074 mM for 1-[3-[(4-[1-[(1-acetylpiperidin-4-yl)carbonyl]piperidin-4-yl]piperazin-1-yl)carbonyl]-1-benzothiophen-2-yl]-3-ethylurea (in 60.6 mM Tris acetate, pH 7.5, 0.00132 mM beta-mercaptoethanol, 5 mM magnesium acetate, 8 mM magnesium sulfate, 10 mM sodium citrate and 1 mg/ml bovine serum albumin, at 37°C); Homo sapiens [Chonan 2011]
- 0.000075 mM for (4-[4-[(4-[1-[(1-acetylpiperidin-4-yl)carbonyl]piperidin-4-yl]piperazin-1-yl)carbonyl]-6-phenylpyridin-2-yl]phenyl)acetic acid (in 250 mM phosphate buffer, at 37°C, pH not specified in the publication); Homo sapiens [Chonan 2010]
- 0.000075 mM for 1-(3-[[4-(1',3'-dioxotetrahydro-1H,5'H-spiro[piperidine-3,2'-pyrazolo[1,2-a][1,2]diazepin]-1-yl)piperidin-1-yl]carbonyl]-1-benzothiophen-2-yl)-3-ethylurea (pH and temperature not specified in the publication); Homo sapiens [Kamata 2012b]
- 0.000075 mM for 1-(3-[[4-(3-ethyl-2-methyl-4-oxo-1,3,7-triazaspiro[4.5]dec-1-en-7-yl)piperidin-1-yl]carbonyl]-1-benzothiophen-2-yl)urea (pH and temperature not specified in the publication); Homo sapiens [Kamata 2012a]
- 0.000076 mM for 1-(4-([4-(4-([2,6-bis(4-methylphenyl)pyridin-4-yl]carbonyl)piperazin-1-yl)piperidin-1-yl]carbonyl)piperidin-1-yl)ethanone (ACC1/2); Homo sapiens [Chonan 2009]
- 0.000076 mM for 1-(4-[[4-(4-[[2,6-bis(4-methylphenyl)pyridin-4-yl]carbonyl]piperazin-1-yl)piperidin-1-yl]carbonyl]piperidin-1-yl)ethanone (in 60.6 mM Tris acetate, pH 7.5, 0.00132 mM beta-mercaptoethanol, 5 mM magnesium acetate, 8 mM magnesium sulfate, 10 mM sodium citrate and 1 mg/ml bovine serum albumin, at 37°C); Homo sapiens [Chonan 2011]
- 0.000076 mM for 1-ethyl-3-[6-ethyl-3-([4-[2-methyl-4-oxo-3-(propan-2-yl)-1,3,7-triazaspiro[4.5]dec-1-en-7-yl]piperidin-1-yl]carbonyl)thieno[2,3-b]pyridin-2-yl]urea (pH and temperature not specified in the publication); Homo sapiens [Kamata 2012a]
- 0.000076 mM for cyclohexyl 4-[4-([2-[(ethylcarbamoyl)amino]-1-benzothiophen-3-yl]carbonyl)piperazin-1-yl]piperidine-1-carboxylate (in 60.6 mM Tris acetate, pH 7.5, 0.00132 mM beta-mercaptoethanol, 5 mM magnesium acetate, 8 mM magnesium sulfate, 10 mM sodium citrate and 1 mg/ml bovine serum albumin, at 37°C); Homo sapiens [Chonan 2011]
- 0.000076 mM for N-[1-methyl-3-[2-(3-phenoxyphenoxy)-1,3-thiazol-5-yl]prop-2-yn-1-yl]acetamide (isozyme ACC2); Homo sapiens [Clark 2006]
- 0.000078 mM for 1-(3-[[4-(3,3-dimethyl-1-oxo-2-oxa-7-azaspiro[4.5]dec-7-yl)piperidin-1-yl]carbonyl]-6-methylthieno[2,3-b]pyridin-2-yl)-3-ethylurea (pH and temperature not specified in the publication); Homo sapiens [Kamata 2012a]
- 0.000079 mM for 1-ethyl-3-(3-[[4-(1-oxo-2,7-diazaspiro[4.5]dec-7-yl)piperidin-1-yl]carbonyl]-1-benzothiophen-2-yl)urea (pH and temperature not specified in the publication); Homo sapiens [Kamata 2012a]
- 0.00008 mM for 1-[3-([4-[3-ethyl-4-oxo-2-(propan-2-yl)-1,3,7-triazaspiro[4.5]dec-1-en-7-yl]piperidin-1-yl]carbonyl)-1-benzothiophen-2-yl]urea (pH and temperature not specified in the publication); Homo sapiens [Kamata 2012a]
- 0.00008 mM for 4-[4-[(4-[1-[(1-acetylpiperidin-4-yl)carbonyl]piperidin-4-yl]piperazin-1-yl)carbonyl]-6-phenylpyridin-2-yl]benzamide (in 250 mM phosphate buffer, at 37°C, pH not specified in the publication); Homo sapiens [Chonan 2010]
- 0.00008 mM for N-[(2S)-4-(4-[[6-(propan-2-yloxy)pyridin-3-yl]oxy]phenyl)butan-2-yl]cyclopropanecarboxamide (isoform ACC2, in 50 mM Tris-acetate, at 37°C, pH not specified in the publication); Homo sapiens [Keil 2010]
- 0.00008 mM for N-[4-(4-[[6-(benzyloxy)pyridin-3-yl]oxy]phenyl)butan-2-yl]acetamide (isoform ACC2, in 50 mM Tris-acetate, at 37°C, pH not specified in the publication); Homo sapiens [Keil 2010]
- 0.000081 mM for 1-[3-([4-[1-(cyclohexylcarbonyl)piperidin-4-yl]piperazin-1-yl]carbonyl)-1-benzothiophen-2-yl]-3-ethylurea (in 60.6 mM Tris acetate, pH 7.5, 0.00132 mM beta-mercaptoethanol, 5 mM magnesium acetate, 8 mM magnesium sulfate, 10 mM sodium citrate and 1 mg/ml bovine serum albumin, at 37°C); Homo sapiens [Chonan 2011]
- 0.000081 mM for N-(1-[4'-(4-propylphenoxy)biphenyl-4-yl]ethyl)acetamide (ACC1); Homo sapiens [Haque 2009]
- 0.000086 mM for 5'-methoxy-1-[(7-methyl-1H-indazol-5-yl)carbonyl]spiro[piperidine-4,2'-pyrano[3,2-c]pyridin]-4'(3'H)-one (ACC1); Rattus norvegicus [Corbett 2010]
- 0.000087 mM for 1-(3-[[4-(1',3'-dioxotetrahydro-1H,5'H-spiro[piperidine-3,2'-pyrazolo[1,2-a][1,2]diazepin]-1-yl)piperidin-1-yl]carbonyl]-1-benzothiophen-2-yl)-3-methylurea (pH and temperature not specified in the publication); Homo sapiens [Kamata 2012b]
- 0.000089 mM for N-(1-(4'-[4-(2-methoxyethyl)phenoxy]biphenyl-4-yl)ethyl)acetamide (ACC1); Homo sapiens [Haque 2009]
- 0.000089 mM for tert-butyl [(trans-4-[[([2-[4-(2-aminoethyl)piperidin-1-yl]quinolin-4-yl]carbonyl)amino]methyl]cyclohexyl)methyl]carbamate (isoform ACC2, in 50 mM HEPES (pH 7.5), at 37°C); Homo sapiens [Bengtsson 2011]
- 0.000091 mM for (E)-3-benzo[1,3]dioxol-5-yl-N-[(S)-2-[(S)-2-methyl-1-((3R,4S)-4-methyl-2,5-dioxo-pyrrolidine-3-carbonyl)-propylcarbamoyl]-1-phenyl-ethyl]-acrylamide (IC50 for the purified recombinant subunits AccA and AccD is 91 nM); Staphylococcus aureus [Freiberg 2004]
- 0.000091 mM for anthracen-9-yl(4-[1-(cyclohexylcarbonyl)piperidin-4-yl]piperazin-1-yl)methanone (ACC1/2); Homo sapiens [Chonan 2009]
- 0.000092 mM for CP-640186 (ACC1); Rattus norvegicus [Corbett 2010]
- 0.000093 mM for 1-ethyl-3-[6-methyl-3-([4-[(5S)-1-oxo-2-(propan-2-yl)-2,7-diazaspiro[4.5]dec-7-yl]piperidin-1-yl]carbonyl)thieno[2,3-b]pyridin-2-yl]urea (pH and temperature not specified in the publication); Homo sapiens [Kamata 2012a]
- 0.000095 mM for 4-[(4-(4-[(2,6-diphenylpyridin-4-yl)carbonyl]piperazin-1-yl)piperidin-1-yl)carbonyl]-N-methylpiperidine-1-carboxamide (ACC1/2); Homo sapiens [Chonan 2009]
- 0.000095 mM for anthracen-9-yl(4-[1-(cyclopentylcarbonyl)piperidin-4-yl]piperazin-1-yl)methanone (ACC1/2); Homo sapiens [Chonan 2009]
- 0.000096 mM for moiramide B (i.e. (2E,4E)-hexa-2,4-dienoic acid [(S)-2-[(S)-2-methyl-1-((3R,4S)-4-methyl-2,5-dioxo-pyrrolidine-3-carbonyl)-propylcarbamoyl]-1-phenyl-ethyl]-amide, IC50 for the purified recombinant subunits AccA and AccD is 96 nM); Staphylococcus aureus [Freiberg 2004]
- 0.000098 mM for 1,1,1-trifluoro-2-methylpropan-2-yl 4-[4-([2-[(ethylcarbamoyl)amino]-6-methyl-1-benzothiophen-3-yl]carbonyl)-piperazin-1-yl]piperidine-1-carboxylate (in 60.6 mM Tris acetate, pH 7.5, 0.00132 mM beta-mercaptoethanol, 5 mM magnesium acetate, 8 mM magnesium sulfate, 10 mM sodium citrate and 1 mg/ml bovine serum albumin, at 37°C); Homo sapiens [Chonan 2011]
- 0.000098 mM for 5'-(butan-2-yloxy)-1-[(7-methyl-1H-indazol-5-yl)carbonyl]spiro[piperidine-4,2'-pyrano[3,2-c]pyridin]-4'(3'H)-one (ACC2); Homo sapiens [Corbett 2010]
- 0.000099 mM for 6-morpholin-4-yl-1'-(10H-phenoxazin-10-ylcarbonyl)-1H-spiro[naphthalene-2,4'-piperidin]-4(3H)-one; Mus musculus [Shinde 2008]
- 0.000099 mM for tert-butyl ([trans-4-[([[2-(4-[2-[(2-methoxyethyl)-amino]ethyl]piperidin-1-yl)quinolin-4-yl]carbonyl]amino)methyl]cyclohexyl]methyl)carbamate (isoform ACC2, in 50 mM HEPES (pH 7.5), at 37°C); Homo sapiens [Bengtsson 2011]
- 0.0001 mM for 1-[4-([4-[4-([2-(1H-indol-5-yl)-6-[3-(trifluoromethyl)phenyl]pyridin-4-yl]carbonyl)piperazin-1-yl]piperidin-1-yl]carbonyl)piperidin-1-yl]ethanone (in 250 mM phosphate buffer, at 37°C, pH not specified in the publication); Homo sapiens [Chonan 2010]
- 0.0001 mM for fenoxaprop-P-ethyl (at 30°C); Dinebra chinensis [Pornprom 2006]
- 0.0001 mM for N-[(2S)-4-(4-[[5-(benzyloxy)pyridin-2-yl]oxy]phenyl)butan-2-yl]acetamide (isoform ACC2, in 50 mM Tris-acetate, at 37°C, pH not specified in the publication); Homo sapiens [Keil 2010]
- 0.000101 mM for 5-methoxy-1'-([2-(pyridazin-4-yl)-1H-benzimidazol-5-yl]carbonyl)spiro[chromene-2,4'-piperidin]-4(3H)-one (ACC1); Rattus norvegicus [Corbett 2010]
- 0.000101 mM for 5-methoxy-1'-([2-(pyridazin-4-yl)-1H-benzimidazol-5-yl]carbonyl)spiro[chromene-2,4'-piperidin]-4(3H)-one (ACC2); Homo sapiens [Corbett 2010]
- 0.000101 mM for N-[4-oxo-1'-(10H-phenoxazin-10-ylcarbonyl)-3,4-dihydro-1H-spiro[naphthalene-2,4'-piperidin]-6-yl]butanamide; Mus musculus [Shinde 2008]
- 0.000102 mM for 1-(4-[(4-(4-[(2,6-diphenylpyridin-4-yl)carbonyl]piperazin-1-yl)piperidin-1-yl)carbonyl]piperidin-1-yl)-2-hydroxyethanone (ACC1/2); Homo sapiens [Chonan 2009]
- 0.000102 mM for methyl 4-[(4-(4-[(2,6-diphenylpyridin-4-yl)carbonyl]piperazin-1-yl)piperidin-1-yl)carbonyl]piperidine-1-carboxylate (ACC1/2); Homo sapiens [Chonan 2009]
- 0.000102 mM for N-(4-hydroxy-3-methoxyphenyl)acetamide (ACC1); Rattus norvegicus [Corbett 2010]
- 0.000104 mM for 5-methoxy-1'-[(7-methyl-1H-indazol-5-yl)carbonyl]spiro[chromene-2,4'-piperidin]-4(3H)-one (ACC1); Rattus norvegicus [Corbett 2010]
- 0.000105 mM for 1-(4-[[4-(4-[[2-phenyl-6-(1,2,3-trimethyl-2,3-dihydro-1H-indol-5-yl)pyridin-4-yl]carbonyl]piperazin-1-yl)piperidin-1-yl]carbonyl]piperidin-1-yl)ethanone (in 250 mM phosphate buffer, at 37°C, pH not specified in the publication); Homo sapiens [Chonan 2010]
- 0.000109 mM for 1-[3-([4-[1-(2,2-dimethylpropanoyl)piperidin-4-yl]piperazin-1-yl]carbonyl)-1-benzothiophen-2-yl]-3-ethylurea (in 60.6 mM Tris acetate, pH 7.5, 0.00132 mM beta-mercaptoethanol, 5 mM magnesium acetate, 8 mM magnesium sulfate, 10 mM sodium citrate and 1 mg/ml bovine serum albumin, at 37°C); Homo sapiens [Chonan 2011]
- 0.00011 mM for 1-(3-[[4-(3,3-dimethyl-1-oxo-2-oxa-7-azaspiro[4.5]dec-7-yl)piperidin-1-yl]carbonyl]thieno[2,3-b]pyridin-2-yl)-3-ethylurea (pH and temperature not specified in the publication); Homo sapiens [Kamata 2012a]
- 0.00011 mM for N-[1-methyl-3-[2-(4-phenoxyphenoxy)-1,3-thiazol-5-yl]prop-2-yn-1-yl]acetamide (isozyme ACC2); Homo sapiens [Clark 2006]
- 0.00011 mM for tert-butyl [[trans-4-([[(2-[4-[2-(dimethylamino)ethyl]-piperidin-1-yl]quinolin-4-yl)carbonyl]amino]methyl)cyclohexyl]methyl]carbamate (isoform ACC2, in 50 mM HEPES (pH 7.5), at 37°C); Homo sapiens [Bengtsson 2011]
- 0.000111 mM for 3,4-dihydroxycyclohexa-2,5-diene-1-carboxylic acid (ACC2); Homo sapiens [Corbett 2010]
- 0.000113 mM for N-(1-(4'-[4-(phenoxymethyl)phenoxy]biphenyl-4-yl)ethyl)acetamide (ACC2); Homo sapiens [Haque 2009]
- 0.000114 mM for N-(1-[4'-(4-propylphenoxy)biphenyl-4-yl]ethyl)acetamide (ACC2); Homo sapiens [Haque 2009]
- 0.000115 mM for 1-(4-[(4-(4-[(2,6-diphenylpyridin-4-yl)carbonyl]piperazin-1-yl)piperidin-1-yl)carbonyl]piperidin-1-yl)propan-1-one (ACC1/2); Homo sapiens [Chonan 2009]
- 0.000117 mM for 1,1,1-trifluoro-2-methylpropan-2-yl 4-[4-([2-[(ethylcarbamoyl)amino]thieno[3,2-c]pyridin-3-yl]carbonyl)piperazin-1-yl]piperidine-1-carboxylate hydrochloride (in 60.6 mM Tris acetate, pH 7.5, 0.00132 mM beta-mercaptoethanol, 5 mM magnesium acetate, 8 mM magnesium sulfate, 10 mM sodium citrate and 1 mg/ml bovine serum albumin, at 37°C); Homo sapiens [Chonan 2011]
- 0.000117 mM for 1-(4-[[4-(4-[[2-(1,2-dimethyl-2,3-dihydro-1H-indol-5-yl)-6-phenylpyridin-4-yl]carbonyl]piperazin-1-yl)piperidin-1-yl]carbonyl]piperidin-1-yl)ethanone (in 250 mM phosphate buffer, at 37°C, pH not specified in the publication); Homo sapiens [Chonan 2010]
- 0.000119 mM for N-(1-[4'-(4-ethoxyphenoxy)biphenyl-4-yl]ethyl)acetamide (ACC2); Homo sapiens [Haque 2009]
- 0.000119 mM for N-tert-butyl-4-[4-([2-[(ethylcarbamoyl)amino]-1-benzothiophen-3-yl]carbonyl)piperazin-1-yl]piperidine-1-carboxamide (in 60.6 mM Tris acetate, pH 7.5, 0.00132 mM beta-mercaptoethanol, 5 mM magnesium acetate, 8 mM magnesium sulfate, 10 mM sodium citrate and 1 mg/ml bovine serum albumin, at 37°C); Homo sapiens [Chonan 2011]
- 0.00012 mM for 1-(3-[[4-(2,3-dimethyl-1,4-dioxo-2,3,7-triazaspiro[4.5]dec-7-yl)piperidin-1-yl]carbonyl]-1-benzothiophen-2-yl)-3-ethylurea (pH and temperature not specified in the publication); Homo sapiens [Kamata 2012b]
- 0.00012 mM for 1-methyl-3-[3-([4-[1-oxo-2-(propan-2-yl)-2,7-diazaspiro[4.5]dec-7-yl]piperidin-1-yl]carbonyl)-1-benzothiophen-2-yl]urea (pH and temperature not specified in the publication); Homo sapiens [Kamata 2012a]
- 0.000121 mM for anthracen-9-yl(4-[1-(piperidin-1-ylcarbonyl)piperidin-4-yl]piperazin-1-yl)methanone (ACC1/2); Homo sapiens [Chonan 2009]
- 0.000126 mM for 1-(4-[(4-(4-[(2,6-diphenylpyridin-4-yl)carbonyl]piperazin-1-yl)piperidin-1-yl)carbonyl]piperidin-1-yl)ethanone (ACC1/2); Homo sapiens [Chonan 2009]
- 0.000126 mM for 3,4-dioxocyclohexa-1,5-diene-1-carboxylic acid (ACC2); Homo sapiens [Corbett 2010]
- 0.000126 mM for 5-ethyl-3-(2'-methyl-4'-propoxybiphenyl-4-yl)-1,2,4-oxadiazole (pH and temperature not specified in the publication); Homo sapiens [Bourbeau 2013]
- 0.000127 mM for 1-(4-[[4-(4-[[2-(1,3-dimethyl-2,3-dihydro-1H-indol-5-yl)-6-phenylpyridin-4-yl]carbonyl]piperazin-1-yl)piperidin-1-yl]carbonyl]piperidin-1-yl)ethanone (in 250 mM phosphate buffer, at 37°C, pH not specified in the publication); Homo sapiens [Chonan 2010]
- 0.00013 mM for 1-(3-[[4-(1',3'-dioxotetrahydro-1H-spiro[piperidine-3,2'-pyrazolo[1,2-a]pyridazin]-1-yl)piperidin-1-yl]carbonyl]-1-benzothiophen-2-yl)-3-ethylurea (pH and temperature not specified in the publication); Homo sapiens [Kamata 2012b]
- 0.00013 mM for 2,2-dimethylpropyl [[trans-4-([[(2-[4-[2-(dimethylamino)ethyl]piperidin-1-yl]quinolin-4-yl)carbonyl]amino]methyl)cyclohexyl]methyl]carbamate (isoform ACC2, in 50 mM HEPES (pH 7.5), at 37°C); Homo sapiens [Bengtsson 2011]
- 0.00013 mM for N-(1-methyl-3-[2-[3-(trifluoromethoxy)phenoxy]-1,3-thiazol-5-yl]prop-2-yn-1-yl)acetamide (isozyme ACC2); Homo sapiens [Clark 2006]
- 0.000131 mM for 1-(4-([4-(4-([2,6-bis(3-fluorophenyl)pyridin-4-yl]carbonyl)piperazin-1-yl)piperidin-1-yl]carbonyl)piperidin-1-yl)ethanone (ACC1/2); Homo sapiens [Chonan 2009]
- 0.000131 mM for 1-ethyl-3-[3-([4-[1-(2-methylpropanoyl)piperidin-4-yl]piperazin-1-yl]carbonyl)-1-benzothiophen-2-yl]urea (in 60.6 mM Tris acetate, pH 7.5, 0.00132 mM beta-mercaptoethanol, 5 mM magnesium acetate, 8 mM magnesium sulfate, 10 mM sodium citrate and 1 mg/ml bovine serum albumin, at 37°C); Homo sapiens [Chonan 2011]
- 0.00014 mM for N-(3-[2-[2-chloro-4-(tetrahydrofuran-3-ylmethoxy)phenoxy]-1,3-thiazol-5-yl]-1-methylprop-2-yn-1-yl)acetamide (isozyme ACC2); Homo sapiens [Clark 2007]
- 0.00014 mM for N-[(2S)-4-(4-[[6-(propan-2-yloxy)pyridin-3-yl]oxy]phenyl)butan-2-yl]acetamide (isoform ACC1, in 50 mM Tris-acetate, at 37°C, pH not specified in the publication); Homo sapiens [Keil 2010]
- 0.00014 mM for N-[1-(4'-(4-[(5,6,7,8-tetrahydroxynaphthalen-2-yl)oxy]phenoxy)biphenyl-4-yl)ethyl]acetamide (ACC1); Homo sapiens [Haque 2009]
- 0.00014 mM for N-[4-(4-[[5-(cyclopentyloxy)pyridin-2-yl]oxy]phenyl)butan-2-yl]acetamide (isoform ACC2, in 50 mM Tris-acetate, at 37°C, pH not specified in the publication); Homo sapiens [Keil 2010]
- 0.000144 mM for 1-ethyl-3-[3-([4-[1-(3-methylbutanoyl)piperidin-4-yl]piperazin-1-yl]carbonyl)-1-benzothiophen-2-yl]urea (in 60.6 mM Tris acetate, pH 7.5, 0.00132 mM beta-mercaptoethanol, 5 mM magnesium acetate, 8 mM magnesium sulfate, 10 mM sodium citrate and 1 mg/ml bovine serum albumin, at 37°C); Homo sapiens [Chonan 2011]
- 0.00015 mM for 1-(3-[[4-(3,3-dimethyl-1-oxo-2-oxa-7-azaspiro[4.5]dec-7-yl)piperidin-1-yl]carbonyl]thieno[3,2-b]pyridin-2-yl)-3-ethylurea (pH and temperature not specified in the publication); Homo sapiens [Kamata 2012a]
- 0.00015 mM for 1-(7-[[4-(3,3-dimethyl-1-oxo-2-oxa-7-azaspiro[4.5]dec-7-yl)piperidin-1-yl]carbonyl]thieno[2,3-b]pyrazin-6-yl)-3-ethylurea (pH and temperature not specified in the publication); Homo sapiens [Kamata 2012a]
- 0.00015 mM for 1-[3-([4-[2,4-dioxo-3-(propan-2-yl)-1,3,7-triazaspiro[4.5]dec-7-yl]piperidin-1-yl]carbonyl)-6-ethylthieno[2,3-b]pyridin-2-yl]-3-ethylurea (pH and temperature not specified in the publication); Homo sapiens [Kamata 2012a]
- 0.00015 mM for 1-[4-(4-[[6-(propan-2-yloxy)pyridin-3-yl]oxy]phenyl)butan-2-yl]urea (isoform ACC2, in 50 mM Tris-acetate, at 37°C, pH not specified in the publication); Homo sapiens [Keil 2010]
- 0.00015 mM for N-[1-methyl-3-(2-[4-[(1-methylethyl)amino]phenoxy]-1,3-thiazol-5-yl)prop-2-yn-1-yl]acetamide (isozyme ACC2); Homo sapiens [Clark 2006]
- 0.00015 mM for PII protein (apparent value, in 100 mM Tricine (pH 8.2), at 30°C); Arabidopsis thaliana [Bourrellier 2010]
- 0.000151 mM for 4-[(4-(4-[(2,6-diphenylpyridin-4-yl)carbonyl]piperazin-1-yl)piperidin-1-yl)carbonyl]piperidine-1-carboxamide (ACC1/2); Homo sapiens [Chonan 2009]
- 0.000151 mM for N-(4-hydroxy-3-methoxyphenyl)acetamide (ACC2); Homo sapiens [Corbett 2010]
- 0.000154 mM for 1-[(7-methyl-1H-indazol-5-yl)carbonyl]spiro[piperidine-4,2'-pyrano[3,2-b]pyridin]-4'(3'H)-one (ACC1); Rattus norvegicus [Corbett 2010]
- 0.000155 mM for (2,6-diphenylpyridin-4-yl)(4-(1-[(4-methoxycyclohexyl)carbonyl]piperidin-4-yl)piperazin-1-yl)methanone (ACC1/2); Homo sapiens [Chonan 2009]
- 0.000157 mM for (2,5-dimethylfuran-3-yl)(4-(4-[(2,6-diphenylpyridin-4-yl)carbonyl]piperazin-1-yl)piperidin-1-yl)methanone (ACC1/2); Homo sapiens [Chonan 2009]
- 0.000159 mM for (2S)-4-(6-ethoxy-4-methylpyridin-3-yl)-1-(5-ethyl-1,2,4-oxadiazol-3-yl)-2-methylpiperazine (pH and temperature not specified in the publication); Homo sapiens [Bourbeau 2013]
- 0.00016 mM for 1-[3-([4-[(5S)-1,3-dioxo-2-(propan-2-yl)-2,7-diazaspiro[4.5]dec-7-yl]piperidin-1-yl]carbonyl)-6-methylthieno[2,3-b]pyridin-2-yl]-3-ethylurea (pH and temperature not specified in the publication); Homo sapiens [Kamata 2012a]
- 0.00016 mM for 1-[3-([4-[1,3-dioxo-2-(propan-2-yl)-2,7-diazaspiro[4.5]dec-7-yl]piperidin-1-yl]carbonyl)-6-ethylthieno[2,3-b]pyridin-2-yl]-3-ethylurea (pH and temperature not specified in the publication); Homo sapiens [Kamata 2012a]
- 0.000161 mM for anthracen-9-yl(4-[1-(furan-2-ylcarbonyl)piperidin-4-yl]piperazin-1-yl)methanone (ACC1/2); Homo sapiens [Chonan 2009]
- 0.000163 mM for 1'-(1H-indazol-7-ylcarbonyl)-6,7-dimethylspiro[chromene-2,4'-piperidin]-4(3H)-one (ACC1); Rattus norvegicus [Corbett 2010]
- 0.000164 mM for N-(3,5-dimethyl-4-oxocyclohexa-2,5-dien-1-yl)acetamide (ACC2); Homo sapiens [Corbett 2010]
- 0.000166 mM for 1-(5-ethyl-1,2,4-oxadiazol-3-yl)-4-(2-methyl-4-propoxyphenyl)-2-(trifluoromethyl)piperazine (pH and temperature not specified in the publication); Homo sapiens [Bourbeau 2013]
- 0.000169 mM for 1-(4-[(4-(4-[(2,6-diphenylpyridin-4-yl)carbonyl]piperazin-1-yl)piperidin-1-yl)carbonyl]piperidin-1-yl)-2-methoxyethanone (ACC1/2); Homo sapiens [Chonan 2009]
- 0.000169 mM for 1-(4-[[4-(4-[[2-(3-ethyl-2-methyl-2,3-dihydro-1H-indol-5-yl)-6-phenylpyridin-4-yl]carbonyl]piperazin-1-yl)piperidin-1-yl]carbonyl]piperidin-1-yl)ethanone (in 250 mM phosphate buffer, at 37°C, pH not specified in the publication); Homo sapiens [Chonan 2010]
- 0.000169 mM for 4-[(4-(4-[(2,6-diphenylpyridin-4-yl)carbonyl]piperazin-1-yl)piperidin-1-yl)carbonyl]-N,N-dimethylpiperidine-1-carboxamide (ACC1/2); Homo sapiens [Chonan 2009]
- 0.00017 mM for 1-(3-[[4-(1',3'-dioxodihydro-1H,5'H-spiro[piperidine-3,2'-pyrazolo[1,2-a]pyrazol]-1-yl)piperidin-1-yl]carbonyl]-1-benzothiophen-2-yl)-3-ethylurea (pH and temperature not specified in the publication); Homo sapiens [Kamata 2012b]

References:
[Freiberg 2004] Freiberg, C.; Brunner, N.A.; Schiffer, G.; Lampe, T.; Pohlmann, J.; Brands, M.; Raabe, M.; Habich, D.; Ziegelbauer, K. Identification and characterization of the first class of potent bacterial acetyl-CoA carboxylase inhibitors with antibacterial activity (2004), J. Biol. Chem., 279, 26066-26073.
[Clark 2006] Clark, R.F.; Zhang, T.; Xin, Z.; Liu, G.; Wang, Y.; Hansen, T.M.; Wang, X.; Wang, R.; Zhang, X.; Frevert, E.U.; Camp, H.S.; Beutel, B.A.; Sham, H.L.; Gu, Y.G. Structure-activity relationships for a novel series of thiazolyl phenyl ether derivatives exhibiting potent and selective acetyl-CoA carboxylase 2 inhibitory activity (2006), Bioorg. Med. Chem. Lett., 16, 6078-6081.
[Clark 2007] Clark, R.F.; Zhang, T.; Wang, X.; Wang, R.; Zhang, X.; Camp, H.S.; Beutel, B.A.; Sham, H.L.; Gu, Y.G. Phenoxy thiazole derivatives as potent and selective acetyl-CoA carboxylase 2 inhibitors: Modulation of isozyme selectivity by incorporation of phenyl ring substituents (2007), Bioorg. Med. Chem. Lett., 17, 1961-1965.
[Tong 2006] Tong, L.; Harwood, H.J. Acetyl-coenzyme A carboxylases: versatile targets for drug discovery (2006), J. Cell. Biochem., 99, 1476-1488.
[Pornprom 2006] Pornprom, T.; Mahatamnuchoke, P.; Usui, K. The role of altered acetyl-CoA carboxylase in conferring resistance to fenoxaprop-P-ethyl in Chinese sprangletop (Leptochloa chinensis (L.) Nees) (2006), Pest Manag. Sci., 62, 1109-1115.
[Shinde 2008] Shinde, P.; Srivastava, S.K.; Odedara, R.; Tuli, D.; Munshi, S.; Patel, J.; Zambad, S.P.; Sonawane, R.; Gupta, R.C.; Chauthaiwale, V.; Dutt, C. Synthesis of spiro[chroman-2,4-piperidin]-4-one derivatives as acetyl-CoA carboxylase inhibitors (2008), Bioorg. Med. Chem. Lett., 19, 949-953.
[Haque 2009] Haque, T.S.; Liang, N.; Golla, R.; Seethala, R.; Ma, Z.; Ewing, W.R.; Cooper, C.B.; Pelleymounter, M.A.; Poss, M.A.; Cheng, D. Potent biphenyl- and 3-phenyl pyridine-based inhibitors of acetyl-CoA carboxylase (2009), Bioorg. Med. Chem. Lett., 19, 5872-5876.
[Chonan 2009] Chonan, T.; Oi, T.; Yamamoto, D.; Yashiro, M.; Wakasugi, D.; Tanaka, H.; Ohoka-Sugita, A.; Io, F.; Koretsune, H.; Hiratate, A. (4-Piperidinyl)-piperazine: a new platform for acetyl-CoA carboxylase inhibitors (2009), Bioorg. Med. Chem. Lett., 19, 6645-6648.
[Corbett 2010] Corbett, J.W.; Freeman-Cook, K.D.; Elliott, R.; Vajdos, F.; Rajamohan, F.; Kohls, D.; Marr, E.; Zhang, H.; Tong, L.; Tu, M.; Murdande, S.; Doran, S.D.; Houser, J.A.; Song, W.; Jones, C.J.; Coffey, S.B.; Buzon, L.; Minich, M.L.; Dirico, K.J.; Tapley, S.; McPherson, R.K.; Sugarman, E.; Harwood, H.J.; Esler, W. Discovery of small molecule isozyme non-specific inhibitors of mammalian acetyl-CoA carboxylase 1 and 2 (2010), Bioorg. Med. Chem. Lett., 20, 2383-2388.
[Chonan 2010] Chonan, T.; Tanaka, H.; Yamamoto, D.; Yashiro, M.; Oi, T.; Wakasugi, D.; Ohoka-Sugita, A.; Io, F.; Koretsune, H.; Hiratate, A. Design and synthesis of disubstituted (4-piperidinyl)-piperazine derivatives as potent acetyl-CoA carboxylase inhibitors (2010), Bioorg. Med. Chem. Lett., 20, 3965-3968.
[Chonan 2011] Chonan, T.; Wakasugi, D.; Yamamoto, D.; Yashiro, M.; Oi, T.; Tanaka, H.; Ohoka-Sugita, A.; Io, F.; Koretsune, H.; Hiratate, A. Discovery of novel (4-piperidinyl)-piperazines as potent and orally active acetyl-CoA carboxylase 1/2 non-selective inhibitors: F-Boc and triF-Boc groups are acid-stable bioisosteres for the Boc group (2011), Bioorg. Med. Chem., 19, 1580-1593.
[Bengtsson 2011] Bengtsson, C.; Blaho, S.; Saitton, D.B.; Brickmann, K.; Broddefalk, J.; Davidsson, O.; Drmota, T.; Folmer, R.; Hallberg, K.; Hallen, S.; et al. Design of small molecule inhibitors of acetyl-CoA carboxylase 1 and 2 showing reduction of hepatic malonyl-CoA levels in vivo in obese Zucker rats (2011), Bioorg. Med. Chem., 19, 3039-3053.
[Keil 2010] Keil, S.; Mueller, M.; Zoller, G.; Haschke, G.; Schroeter, K.; Glien, M.; Ruf, S.; Focken, I.; Herling, A.W.; Schmoll, D. Identification and synthesis of novel inhibitors of acetyl-CoA carboxylase with in vitro and in vivo efficacy on fat oxidation (2010), J. Med. Chem., 53, 8679-8687.
[Bourrellier 2010] Bourrellier, A.; Valot, B.; Guillot, A.; Ambard-Bretteville, F.; Vidal, J.; Hodges, M. Chloroplast acetyl-CoA carboxylase activity is 2-oxoglutarate-regulated by interaction of PII with the biotin carboxyl carrier subunit (2010), Proc. Natl. Acad. Sci. USA, 107, 502-507.
[Kamata 2012a] Kamata, M.; Yamashita, T.; Kina, A.; Funata, M.; Mizukami, A.; Sasaki, M.; Tani, A.; Funami, M.; Amano, N.; Fukatsu, K. Design, synthesis, and structure-activity relationships of novel spiro-piperidines as acetyl-CoA carboxylase inhibitors (2012), Bioorg. Med. Chem. Lett., 22, 3643-3647.
[Kamata 2012b] Kamata, M.; Yamashita, T.; Kina, A.; Tawada, M.; Endo, S.; Mizukami, A.; Sasaki, M.; Tani, A.; Nakano, Y.; Watanabe, Y.; Furuyama, N.; Funami, M.; Amano, N.; Fukatsu, K. Symmetrical approach of spiro-pyrazolidinediones as acetyl-CoA carboxylase inhibitors (2012), Bioorg. Med. Chem. Lett., 22, 4769-4772.
[Bourbeau 2013] Bourbeau, M.P.; Siegmund, A.; Allen, J.G.; Shu, H.; Fotsch, C.; Bartberger, M.D.; Kim, K.W.; Komorowski, R.; Graham, M.; Busby, J.; Wang, M.; Meyer, J.; Xu, Y.; Salyers, K.; Fielden, M.; Veniant, M.M.; Gu, W. Piperazine oxadiazole inhibitors of acetyl-CoA carboxylase (2013), J. Med. Chem., 56, 10132-10141.